PLA2G2C
Organism: Homo sapiens
Identifier: Q5R387
Protein name: Putative inactive group IIC secretory phospholipase A2

Regulation collected from pathway and interaction resources:
- Signalling regulators without a cited paper, each activates PLA2G2C: MAPK1, MAPK3, PLCG1, PLCG2 [Wang]
- FOXP3 (Forkhead box protein P3) regulates transcription of PLA2G2C [HTRIdb; PMID 20554955]

Intercellular roles and location: ecm, secreted, secreted enzyme